Reaction: Retinoyl-CoA + Protein <-> Retinoyl-Protein + Coenzyme A (SABIO-RK)

Rattus norvegicus: enzyme. Source: Formation of retinoylated proteins from retinoyl-CoA in rat tissues (PMID 16272145).
  - Retinoyl-CoA + Protein => Retinoyl-Protein + Coenzyme A; tissue liver; rate law Michaelis-Menten; pH 7.4, 37 °C; concentration(Protein) 0.1 mg/ml, concentration(Retinoyl-CoA) 0 to 0.00015 M, Vmax 4.329e-08 mol s^-1 g^-1, Km(Retinoyl-CoA) 9.5e-05 M